Equation: Reactive Blue 5 + 2 H2O2 = 2,2'-disulfonyl azobenzene + 3-[(4-amino-6-chloro-1,3,5-triazin-2-yl)amino]benzenesulfonate + phthalate + 2 H2O + 2 H(+)
Participants:
- Reactive Blue 5 [Reactive Blue 5 quinol form(3−)]: CHEBI:64278; formula C29H21ClN7O11S3, charge -3; SMILES Nc1c(S(=O)(=O)[O-])cc(Nc2ccc(S(=O)(=O)[O-])c(Nc3nc(Cl)nc(Nc4cccc(S(=O)(=O)[O-])c4)n3)c2)c2c1C(O)c1ccccc1C2O
- 2 x H2O2 [hydrogen peroxide]: CHEBI:16240; formula H2O2, charge 0; SMILES OO
- 2,2'-disulfonyl azobenzene [2,2'-disulfonatoazobenzene]: CHEBI:63950; formula C12H8N2O6S2, charge -2; SMILES O=S(=O)([O-])c1ccccc1/N=N/c1ccccc1S(=O)(=O)[O-]
- 3-[(4-amino-6-chloro-1,3,5-triazin-2-yl)amino]benzenesulfonate [2-amino-6-chloro-4-(3-sulfonatoanilino)-1,3,5-triazine]: CHEBI:63955; formula C9H7ClN5O3S, charge -1; SMILES Nc1nc(Cl)nc(Nc2cccc(S(=O)(=O)[O-])c2)n1
- phthalate [phthalate(2−)]: CHEBI:17563; formula C8H4O4, charge -2; SMILES O=C([O-])c1ccccc1C(=O)[O-]
- 2 x H2O [water]: CHEBI:15377; formula H2O, charge 0; SMILES O
- 2 x H(+) [hydron]: CHEBI:15378; formula H, charge 1; SMILES [H+]
Reaction SMILES (left to right): NC1=C(S(=O)(=O)[O-])C=C(NC2=CC=C(S(=O)(=O)[O-])C(NC3=NC(Cl)=NC(NC4=CC=CC(S(=O)(=O)[O-])=C4)=N3)=C2)C2=C1C(O)C1=C(C=CC=C1)C2O.[H]OO[H].[H]OO[H]>>O=S(=O)([O-])C1=CC=CC=C1/N=N/C1=C(S(=O)(=O)[O-])C=CC=C1.NC1=NC(Cl)=NC(NC2=CC=CC(S(=O)(=O)[O-])=C2)=N1.O=C([O-])C1=CC=CC=C1C(=O)[O-].[H]O[H].[H]O[H].[H+].[H+]
Status: approved, chemically balanced.

Enzymes curated in Swiss-Prot (6 proteins, 6 organisms):
- Amycolatopsis sp. (strain ATCC 39116 / 75iv2): dyp2 (K7N5M8; experimental; PMID:23054399)
- Auricularia auricula-judae (Judas ear fungus) (Tremella auricula-judae): dyp1 (I2DBY1; experimental; PMID:19756587, PMID:23111597, PMID:25153532, PMID:25495127, PMID:25542606)
- Exidia glandulosa (Black witches' butter) (Tremella glandulosa): dyp1 (I2DBY2; experimental; PMID:23111597)
- Mycena epipterygia (Yellow-stemmed mycena): dyp1 (I2DBY3; experimental; PMID:23111597)
- Mycetinis scorodonius (Garlic mushroom) (Marasmius scorodonius): msp1 (B0BK71; experimental; PMID:23111597)
- Thermobifida fusca (strain YX): Tfu_3078 (Q47KB1)

Literature: PMID:17654547, PMID:19009358, PMID:23054399, PMID:20495915, PMID:19801472, PMID:19756587

Enzyme classification: EC 1.11.1.19, dye decolorizing peroxidase
Cross-references: KEGG R10915; MetaCyc RXN-11813
Rhea entry RHEA:28086.
